MNXR196724: (2S)-2-hydroxy-2-[4,5,7,10-tetrahydroxy-3-(3-oxobutanoyl)anthracen-2-yl]acetate cyclase

Reaction: (4S)-2-acetyl-3,4,8,10,11,12-hexahydroxy-1,4-dihydrotetracen-1-one + H(+) + a holo acp domain within a [polyketide synthase] = (2S)-2-hydroxy-2-[4,5,7,10-tetrahydroxy-3-(3-oxobutanoyl)anthracen-2-yl]acetyl-[PKS-acp]
Mass and charge balanced.

The same reaction in each source database:
- ModelSEED rxn23637 ((2S)-2-hydroxy-2-[4,5,7,10-tetrahydroxy-3-(3-oxobutanoyl)anthracen-2-yl]acetate cyclase; RXN-13388.c): CPD-14358 = 2 H+ + (4S)-2-acetyl-3,4,8,10,11,12-hexahydroxy-1,4-dihydrotetracen-1-one + Polyketide-ACP-Proteins
